Enzyme: mannan exo-1,2-1,6-alpha-mannosidase
EC 3.2.1.137
Class: Hydrolases > Glycosylases > Glycosidases, i.e. enzymes that hydrolyse O- and S-glycosyl compounds
Systematic name: (1->2)-(1->6)-alpha-D-mannan D-mannohydrolase
Also called: exo-1,2-1,6-alpha-mannosidase; 1,2-1,6-alpha-D-mannan D-mannohydrolase

## Reaction
* Hydrolysis of (1->2)-alpha-D- and (1->6)-alpha-D- linkages in yeast mannan, releasing D-mannose

## Reactions in KEGG
* G10542 + H2O <=> D-Mannose + G10542 (R01331)
* Mannan + H2O <=> D-Mannose + Mannan (R05816)
* 1,6-alpha-D-Mannosyloligosaccharide(n+1) + H2O <=> D-Mannose + G10542(n) (R06149)
* G10540 + H2O <=> D-Mannose + G10542 (R06150)

## Pathways
* Fructose and mannose metabolism (map00051)
* Metabolic pathways (map01100)

## Comment
* Mannose residues linked alpha-D-1,3- are also released, but very slowly.

## History
* EC 3.2.1.137 created 1992

## References
* Takegawa K et al. Purification and characterization of exo-alpha-D-mannosidase from a Cellulomonas sp. Biochim Biophys Acta 991:431-437 (1989)
